LTBP4: pathway-derived functional interactions
Reactome functional interaction network. Organism: Homo sapiens.

- LTBP4 is functionally linked, without direction, to [same complex, shared input] TGFB1.